trans-tetradec-2-enoyl-CoA(4-) (Homo sapiens): relations recorded in Recon X
These relations were computed from reaction records, so a cited paper may support only one of the underlying steps.

trans-tetradec-2-enoyl-CoA(4-) is produced from coenzyme Q10 [PMID 1774065, 3597357, 6240978, 7876265, 17603022]; myristoyl-CoA(4-) [PMID 1774065, 3597357, 6240978, 7876265, 12654921, 17603022].
trans-tetradec-2-enoyl-CoA(4-) is used to produce (S)-3-hydroxytetradecanoyl-CoA [PMID 8012501, 8188243]; myristoyl-CoA(4-) [PMID 12654921].